DCP1B (DCP1 decapping enzyme homolog B (S. cerevisiae))
Signalling relations curated in SPIKE. Organism: Homo sapiens.

Interacts with: DCP1A (Y2H) [PMID 17145710]; DCP2 (Y2H) [PMID 17145710]; EDC3 (Y2H) [PMID 17145710]; DDX6 (Y2H) [PMID 17145710]; HSPA1L (Y2H) [PMID 17145710]; SMAD4 (Y2H) [PMID 15231748]